Mknk1 (MGI:MGI:894316)
GO-CAM causal activity model. Organism: Mus musculus.

Annotated activities:
- Mknk1 acts causally upstream of or within extrinsic apoptotic signaling pathway in absence of ligand (occurs in fibroblast) [genetic interaction: PMID 17903173]